hydroxydeoxyflexixanthin (cpd33859) in ModelSEED biochemistry

formula C40H56O2, charge 0, mass 568.881; SMILES CC1=C(/C=C/C(C)=C/C=C/C(C)=C/C=C/C=C(C)/C=C/C=C(C)/C=C/C=C(C)/C=C/CC(C)(C)O)C(C)(C)CCC1O; InChIKey WXKZZHVDHLIKEL-BOBWQXBNSA-N

MetaCyc CPD-20675

Formed in:
- O2 + Myxocoxanthin + Donor-H2 <=> H2O + Acceptor + hydroxydeoxyflexixanthin (rxn41247)
Consumed in:
- O2 + Donor-H2 + hydroxydeoxyflexixanthin <=> H2O + Acceptor + dihydroxydeoxyflexixanthin (rxn47549)